MNXR198015: 1-O-feruloyl-beta-D-glucose:betanin feruloyltransferase

Reaction: D-glucose (MNXM1364061) + Lampranthin II (MNXM1371042) = Betanin (MNXM1371651) + 1-O-[(E)-feruloyl]-beta-D-glucose (MNXM13920)
Mass and charge balanced.
Compounds:
- D-glucose (MNXM1364061; chebi:4167), C6H12O6, charge 0, SMILES OC[C@H]1OC(O)[C@H](O)[C@@H](O)[C@@H]1O
- Lampranthin II (MNXM1371042; chebi:6368), C34H34N2O16, charge 0, SMILES COC1=C(O)C=CC(/C=C/C(=O)OC[C@H]2O[C@@H](OC3=C(O)C=C4C(=C3)C[C@@H](C(=O)[O-])/[N+]4=C\C=C3\C=C(C(=O)O)N[C@H](C(=O)O)C3)[C@H](O)[C@@H](O)[C@@H]2O)=C1
- Betanin (MNXM1371651; chebi:3080), C24H26N2O13, charge 0, SMILES O=C(O)C1=C/C(=C/C=[N+]2/C3=CC(O)=C(O[C@@H]4O[C@H](CO)[C@@H](O)[C@H](O)[C@H]4O)C=C3C[C@H]2C(=O)[O-])C[C@@H](C(=O)O)N1
- 1-O-[(E)-feruloyl]-beta-D-glucose (MNXM13920; chebi:81321), C16H20O9, charge 0, SMILES COC1=CC(/C=C/C(=O)O[C@@H]2O[C@H](CO)[C@@H](O)[C@H](O)[C@H]2O)=CC=C1O
EC numbers: 2.3.1.-

The same reaction in each source database:
- KEGG R08823 (1-O-feruloyl-beta-D-glucose:betanin feruloyltransferase): Betanin + 1-O-Feruloyl-beta-D-glucose <=> Lampranthin II + D-Glucose
